Pathway figure: Modern Management and Diagnostics in HER2+ Breast Cancer with CNS Metastasis
Paper: Modern Management and Diagnostics in HER2+ Breast Cancer with CNS Metastasis. Surbhi Warrior, et al. Cancers (Basel). 2023 Jun;15(11). PMC10251820, F1
Automatic matches of the figure's words to Homo sapiens gene names (unchecked): EGFR, GRB2, PTEN, MTOR, MDM2, BAD

Caption: The HER2 signaling pathway
